Cdkn2a: innate immunity interactions
Curated in InnateDB. Organism: Mus musculus.

- BCL2L1 interacts with Cdkn2a (physical association). coimmunoprecipitation, epithelial cell, osteosarcoma cell line, PMID 19049976; pull down, PMID 19049976
- Cdkn2a interacts with Bcl2l1 (physical association). coimmunoprecipitation, fibroblast, embryonic fibroblast cell line, PMID 19049976; affinity chromatography technology, PMID 19049976
- Cdkn2a interacts with Phc2 (physical association; Cdkn2a dna). chromatin immunoprecipitation assay, fibroblast, embryonic fibroblast cell line, PMID 16024804
- Egr1 interacts with Cdkn2a (transcriptional regulation). chromatin immunoprecipitation assay, fibroblast, embryo, PMID 21187408
- HSPA9 interacts with Cdkn2a (physical association). coimmunoprecipitation, epithelial cell, osteosarcoma cell line, PMID 19049976
- MDM2 interacts with Cdkn2a (physical association). coimmunoprecipitation, embryonic fibroblast cell line, PMID 11715018; coimmunoprecipitation, PMID 11259404; coimmunoprecipitation, PMID 10348346; coimmunoprecipitation, PMID 9529248; coimmunoprecipitation, PMID 10713175; affinity chromatography technology, PMID 10713175
- Mdm2 interacts with Cdkn2a (physical association). coimmunoprecipitation, PMID 12167164; coimmunoprecipitation, PMID 9529248; coimmunoprecipitation, PMID 9653180; coimmunoprecipitation, PMID 10713175; coimmunoprecipitation, embryonic fibroblast cell line, PMID 11715018; affinity chromatography technology, PMID 15485902; affinity chromatography technology, PMID 23580573; affinity chromatography technology, PMID 10713175
- Sox2 interacts with Cdkn2a (physical association; Cdkn2a dna). chromatin immunoprecipitation assay, squamous epithelial cell, squamous cell carcinoma cell, PMID 24909994